Relations of Homo sapiens LMAN2 in Comparative Toxicogenomics Database, through Pathway Commons
Gene-to-gene relations here were derived automatically, often by joining two papers through a shared chemical. They need not mean that one gene acts on the other.

LMAN2 has its expression controlled by INS [PMID 28628672].
LMAN2 is affected by 3-isobutyl-1-methyl-7H-xanthine [PMID 28628672]; 4,4'-sulfonyldiphenol [PMID 31601247]; Bisphenol B [PMID 34186270]; Lactic Acid [PMID 30851411]; Manganese [PMID 17175027]; Resveratrol [PMID 23557933]; Selenium [PMID 19244175]; Vitamin E [PMID 19244175]; benzo[a]pyrene [PMID 27901495]; bisphenol A [PMID 28628672, 37567409]; bisphenol F [PMID 28628672]; copper(II) sulfate [PMID 19549813, 19789285]; dexamethasone [PMID 28628672]; indometacin [PMID 28628672]; ivermectin [PMID 32959892]; manganese(II) chloride [PMID 17175027]; ribonucleotide; sodium arsenite [PMID 33939924]; tunicamycin [PMID 22378314]; valproic acid [PMID 23179753, 29154799].
LMAN2 is in a complex with CAPRIN1.